Gluconeogenesis in Burkholderia multivorans (strain ATCC 17616 / 249)

Class: Carbohydrate biosynthesis

Member: Fructose-1,6-bisphosphatase class 1, gene fbp (Bmul_2381), UniProt A9AEN5, EC 3.1.3.11
  beta-D-fructose 1,6-bisphosphate + H2O = beta-D-fructose 6-phosphate + phosphate [RHEA:11064]
  Cofactors: Mg(2+)
  Location: Cytoplasm
  Evidence for the pathway: by sequence model
Member: Glucose-6-phosphate isomerase, gene pgi (Bmul_1357), UniProt A9AJR8, EC 5.3.1.9
  alpha-D-glucose 6-phosphate = beta-D-fructose 6-phosphate [RHEA:11816]
  Location: Cytoplasm
  Function: Catalyzes the reversible isomerization of glucose-6-phosphate to fructose-6-phosphate.
  Evidence for the pathway: by sequence model
